Caption: Map representing the 21 locations of Ae. albopictus collected between 2014 and 2023 in the Netherlands. Dutch specimens were collected from urban locations with unknown introduction pathways (Netherlands [NL] introductions) or found during surveillance at PoEs such as used tire companies (PoE tires), lucky bamboo importers (PoE lucky bamboo), parking lots alongside highways (PoE highway), airports (PoE airport), or flower auctions (PoE auctions). Details on sampled locations, which are identified by a unique six-letter abbreviation, year of collection, and number of samples per location, are presented in Table 1. Map created in ArcGIS Pro (ESRI) using World Topographic Map basemap
Paper: Evidence of kinship, overwintering, and Wolbachia presence in Aedes albopictus in urban areas and points of entry in the Netherlands. Adolfo Ibáñez-Justicia, et al. Parasit Vectors. 2026;19(NA). PMC13263923, F1
Pathway figure: Map representing the 21 locations of Ae
